Quartz
Rattus norvegicus, Comparative Toxicogenomics Database, MeSH D011791

Quartz results in increased expression of mRNA:
- Arg1, C2cd4b, C4bpa, Ccl17, Ccl2, Ccl3, Ccl7, Ccna2, Ceacam4, Cfi, Ch25h, Chia, Cpb2, Ctsk, Cxcl1, Cxcl6, Fabp4, Fcgr2b, Fgg, Hp, Il1r2, Itgam, Itih1, Lcn2, Mmp12, Msr1, Noxo1, S100a9, Serpina10, Slc26a4, Sod2, Spp1, Tfrc, Tgfbr1, Tiam1, Trem2 (PMID 19836432)
- Acod1, Bpifb1, Cd177, Cpne5, Cxcl6, Kng1, Lpo, Orm1, Retnla, Scn10a, Tmem45b, Tmem72 (PMID 32976597)
- Mir138-1, Mir141, Mir146a, Mir146b, Mir17, Mir182, Mir183, Mir204, Mir22, Mir299b, Mir300, Mir96 (PMID 23208435)
- Hmox1, Ptgs2 (PMID 18001810)
- Cxcl2 (PMID 11764986)
- Tnf (PMID 18803060)

Quartz results in decreased expression of mRNA:
- Mir101a, Mir126a, Mir140, Mir144, Mir145, Mir200b, Mir25, Mir26a1, Mir26b, Mir28, Mir29c, Mir30a, Mir30d, Mir30e, Mir322, Mir345, Mir352, Mir375, Mir505, Mir98, Mir99a, Mirlet7d (PMID 23208435)
- Cyp2e1 (PMID 19836432)

Quartz affects the expression of mRNA:
- Atp1b1, Atp6v1b2, Capg, Hapln4, Mal2, Plaur, Prdx5, Retnla, Sdf2l1 (PMID 19836432)

Quartz results in increased secretion of protein:
- Ccl2, Cxcl10, Egf, Il18, Vegfa (PMID 32976597)
- Tnf (PMID 21171611)

Quartz results in increased expression of protein:
- Ptgs2 (PMID 17222177)
- Tp53 (PMID 11306444)

Quartz results in increased activity of protein:
- Tnf (PMID 11306444)

Quartz results in increased mutagenesis of protein:
- Tp53 (PMID 11306444)

Interactions in context:
- Tobacco Smoke Pollution promotes the reaction [Quartz results in increased expression of ACOD1 mRNA] (PMID 32976597)
- Tobacco Smoke Pollution promotes the reaction [Quartz results in increased expression of BPIFB1 mRNA] (PMID 32976597)
- Tobacco Smoke Pollution promotes the reaction [Quartz results in increased expression of CCL2 mRNA] (PMID 32976597)
- Tobacco Smoke Pollution promotes the reaction [Quartz results in increased secretion of CCL2 protein] (PMID 32976597)
- Tobacco Smoke Pollution promotes the reaction [Quartz results in increased expression of CCL7 mRNA] (PMID 32976597)
- Tobacco Smoke Pollution promotes the reaction [Quartz results in increased expression of CD177 mRNA] (PMID 32976597)
- Tobacco Smoke Pollution promotes the reaction [Quartz results in increased expression of CFI mRNA] (PMID 32976597)
- Tobacco Smoke Pollution promotes the reaction [Quartz results in increased expression of CHIA mRNA] (PMID 32976597)
- Tobacco Smoke Pollution promotes the reaction [Quartz results in increased expression of CPNE5 mRNA] (PMID 32976597)
- Tobacco Smoke Pollution promotes the reaction [Quartz results in increased secretion of CXCL10 protein] (PMID 32976597)
- [Quartz results in increased abundance of Hydrogen Peroxide] which results in increased expression of CXCL2 mRNA (PMID 11764986)
- Rotenone inhibits the reaction [Quartz results in increased expression of CXCL2 mRNA] (PMID 11764986)
- Tobacco Smoke Pollution promotes the reaction [Quartz results in increased expression of CXCL6 mRNA] (PMID 32976597)
- Tobacco Smoke Pollution promotes the reaction [Quartz results in increased secretion of EGF protein] (PMID 32976597)
- Quartz promotes the reaction [Curcumin results in increased expression of HMOX1 mRNA] (PMID 18001810)
- Tobacco Smoke Pollution promotes the reaction [Quartz results in increased secretion of IL18 protein] (PMID 32976597)
- Tobacco Smoke Pollution promotes the reaction [Quartz results in increased expression of KNG1 mRNA] (PMID 32976597)
- Tobacco Smoke Pollution promotes the reaction [Quartz results in increased expression of LPO mRNA] (PMID 32976597)
- Tobacco Smoke Pollution promotes the reaction [Quartz results in increased expression of MMP12 mRNA] (PMID 32976597)
- Tobacco Smoke Pollution promotes the reaction [Quartz results in increased expression of ORM1 mRNA] (PMID 32976597)
- Curcumin inhibits the reaction [Quartz results in increased expression of PTGS2 mRNA] (PMID 18001810)
- [Quartz co-treated with Ascorbic Acid] results in increased expression of PTGS2 protein (PMID 17222177)
- Tobacco Smoke Pollution promotes the reaction [Quartz results in increased expression of RETNLA mRNA] (PMID 32976597)
- Tobacco Smoke Pollution promotes the reaction [Quartz results in increased expression of SCN10A mRNA] (PMID 32976597)
- Tobacco Smoke Pollution promotes the reaction [Quartz results in increased expression of SLC26A4 mRNA] (PMID 32976597)
- Tobacco Smoke Pollution promotes the reaction [Quartz results in increased expression of SPP1 mRNA] (PMID 32976597)
- Tobacco Smoke Pollution promotes the reaction [Quartz results in increased expression of TMEM45B mRNA] (PMID 32976597)
- Tobacco Smoke Pollution promotes the reaction [Quartz results in increased expression of TMEM72 mRNA] (PMID 32976597)
- aluminum lactate inhibits the reaction [Quartz results in increased expression of TNF mRNA] (PMID 18803060)
- Tobacco Smoke Pollution promotes the reaction [Quartz results in increased secretion of VEGFA protein] (PMID 32976597)

Effects on cell and tissue processes:
- Quartz results in increased neutrophil extravasation, in Lung, Neutrophils (PMID 32976597)
- Tobacco Smoke Pollution promotes the reaction [Quartz results in increased neutrophil extravasation], in Lung, Neutrophils (PMID 32976597)
- Quartz results in increased positive regulation of reactive oxygen species biosynthetic process, in Lung (PMID 32976597)
- Tobacco Smoke Pollution promotes the reaction [Quartz results in increased positive regulation of reactive oxygen species biosynthetic process], in Lung (PMID 32976597)
